Organism: Homo sapiens
Source: HGNC, mainclass

Members (8):
CACNG1, CACNG2, CACNG3, CACNG4, CACNG5, CACNG6, CACNG7, CACNG8

Category: Calcium channel auxiliary gamma subunits